Tyrosine-protein kinase BTK (gene BTK, UniProt Q06187, HMDBP01420); also called ATK, Agammaglobulinaemia tyrosine kinase, B-cell progenitor kinase, BPK, Bruton tyrosine kinase

Organism: Homo sapiens
EC: 2.7.10.2
Location: Nucleus; Cytoplasm; Peripheral membrane protein; Membrane
General function: Involved in protein kinase activity
Specific function: Plays a crucial role in B-cell ontogeny. Transiently phosphorylates GTF2I on tyrosine residues in response to B-cell receptor cross-linking. Required for the formation of functional ARID3A DNA-binding complexes
Domains: PH (PF00169), SH2 (PF00017), SH3_1 (PF00018), Pkinase_Tyr (PF07714), BTK (PF00779)

Associated metabolites:
Adenosine triphosphate; ADP

Pathways:
Fc Epsilon Receptor I Signaling in Mast Cells (SMP00358)

Gene Ontology:
Function: transferase activity, transferring phosphorus-containing groups; transferase activity; adenyl nucleotide binding; protein kinase activity; protein tyrosine kinase activity; non-membrane spanning protein tyrosine kinase activity; zinc ion binding; transition metal ion binding; catalytic activity; binding; metal ion binding; cation binding; adenyl ribonucleotide binding; ion binding; nucleoside binding; kinase activity; atp binding; purine nucleoside binding; protein binding
Process: cellular metabolic process; biological regulation; regulation of biological process; metabolic process; intracellular signaling pathway; signaling; signaling pathway; phosphorylation; phosphate metabolic process; protein amino acid phosphorylation; phosphorus metabolic process; signal transduction; regulation of cellular process

References:
PMID 15489334, PMID 19369195, PMID 15772651, PMID 18083107, PMID 17344846, PMID 7626884, PMID 12573241, PMID 8380905, PMID 8090769, PMID 7927535, PMID 7880320, PMID 8425221, PMID 9012831, PMID 11577348, PMID 9571151, PMID 16738337, PMID 9218782, PMID 10196129, PMID 9485443, PMID 8594569, PMID 9016530, PMID 8013627, PMID 8162056, PMID 8162018, PMID 7849697, PMID 7849721, PMID 7809124, PMID 7849006, PMID 7711734, PMID 7633420, PMID 7633429, PMID 8634718, PMID 7627183, PMID 7897635, PMID 8723128, PMID 8695804, PMID 8834236, PMID 9280283, PMID 9260159, PMID 9545398, PMID 9445504, PMID 10220140, PMID 10678660, PMID 10612838